ent-sandaracopimaradiene synthase
Rhea reaction RHEA:25536

Enzyme classification: EC 4.2.3.29, ent-sandaracopimaradiene synthase
Equation: ent-copalyl diphosphate = ent-sandaracopimara-8(14),15-diene + diphosphate
Left side:
- ent-copalyl diphosphate [5β,9α,10α-labda-8(20),13-dien-15-yl diphosphate(3−)]: CHEBI:58553; formula C20H33O7P2, charge -3; SMILES C=C1CC[C@@H]2C(C)(C)CCC[C@@]2(C)[C@@H]1CC/C(C)=C/COP(=O)([O-])OP(=O)([O-])[O-]
Right side:
- ent-sandaracopimara-8(14),15-diene: CHEBI:50061; formula C20H32, charge 0; SMILES C=C[C@@]1(C)C=C2CC[C@@H]3C(C)(C)CCC[C@@]3(C)[C@@H]2CC1
- diphosphate [diphosphate(3−)]: CHEBI:33019; formula HO7P2, charge -3; SMILES O=P([O-])([O-])OP(=O)([O-])O
Reaction SMILES (left to right): [H][C@]12CCC(=C)[C@@H](CC/C(C)=C/COP(=O)([O-])OP(=O)([O-])[O-])[C@]1(C)CCCC2(C)C>>[H][C@@]12CC[C@@](C)(C=C)C=C1CC[C@]1([H])C(C)(C)CCC[C@@]21C.O=P([O-])([O-])OP(=O)([O-])O
Status: approved, chemically balanced.
Gene Ontology function: GO:0034280 ent-sandaracopimaradiene synthase activity
Cross-references: MetaCyc RXN-4884; KEGG R09120

Enzymes curated in Swiss-Prot (3 proteins, 3 organisms):
- Oryza sativa subsp. japonica (Rice): KSL10, Ent-sandaracopimara-8(14),15-diene synthase, chloroplastic (Q2QQJ5; physiological direction left-to-right; experimental; PMID:15388982, PMID:21323642)
- Physcomitrium patens (Spreading-leaved earth moss) (Physcomitrella patens): CPS/KS, Ent-kaurene synthase CPS/KS, chloroplastic (A5A8G0; physiological direction left-to-right; experimental; PMID:26248039)
- Ricinus communis (Castor bean): KSL3, Ent-sandaracopimaradiene synthase KSL3, chloroplastic (B9SIL7; physiological direction left-to-right; experimental; PMID:24810014)

Literature: PMID:15280039, PMID:21323642, PMID:16861806, PMID:15388982
